Long-term Changes in the Central Amygdala Proteome in Rats with a History of Chronic Cocaine Self-administration
Long-term Changes in the Central Amygdala Proteome in Rats with a History of Chronic Cocaine Self-administration. Peter U. Hámor, et al. Neuroscience. ;443:93-109. PMC7483535, F7

MAPK signaling canonical pathway. Canonical pathway of the MAPK protein signaling cascade derived from the IPA analysis. Decreased expression of the proteins involved in this pathway is predicted to result in higher rates of apoptosis, and general downregulation of protein transcription due lower expression of nuclear transcription factors regulated by this pathway. Differential protein expression is denoted as red (significantly upregulated), green (significantly downregulated), orange (software predicted upregulation), blue (software predicted downregulation). The intensity of color indicated the magnitude of change. (For interpretation of the references to colour in this figure legend, the reader is referred to the web version of this article.)

Automatic matches of the figure's words to Homo sapiens gene names (unchecked): MOS, CRK, SRF, BAD, SRC, VRK2, NFATC1, DOCK1, EIF4E, ARAF
